Pathway figure: Mechanistic illustration of the frontal cortex genes in canonical Wnt signaling pathway altered by diet
Paper: Transcriptomic Changes in the Frontal Cortex of Juvenile Pigs with Diet-Induced Metabolic Dysfunction-Associated Liver Disease. Kyle Mahon, et al. Biomedicines. 2025 Jul;13(7). PMC12292323, F3
Automatic matches of the figure's words to Homo sapiens gene names (unchecked): DKK1, LRP6, LRP5, WNT6, FZD10, BCL9, TLE4, CTNNB1, CCND1, MYC

Caption: Mechanistic illustration of the frontal cortex genes in canonical Wnt signaling pathway altered by diet. Red and black arrows represent upregulated and downregulated genes in WD-fed pigs compared with SD, respectively. FZD, frizzled class membrane receptors; LRP5/6, low-density lipoprotein receptors; Dvl, dishevelled protein; CCDC88C, Daple protein; CK1, casein kinase 1; GSK-3β, glycogen synthase kinase-3 beta; TCF/LEF, T-cell factor/lymphoid enhancer factor; Cyclin D1 (CCND1), c-Myc (MYC), and matrix metallopeptidase (MMP). Created with Microsoft PowerPoint
